stattic
Mus musculus, Comparative Toxicogenomics Database, MeSH C517409

Interactions in context:
- stattic inhibits the reaction [Carbon Tetrachloride results in increased expression of ACTA2 protein] (PMID 38936533)
- stattic inhibits the reaction [Trinitrobenzenesulfonic Acid results in increased expression of CCN2 mRNA] (PMID 25740948)
- stattic inhibits the reaction [Carbon Tetrachloride results in increased expression of COL1A1 protein] (PMID 38936533)
- stattic inhibits the reaction [Trinitrobenzenesulfonic Acid results in increased expression of COL1A1 mRNA] (PMID 25740948)
- stattic inhibits the reaction [Carbon Tetrachloride results in increased expression of GPT protein] (PMID 38936533)
- stattic inhibits the reaction [[Galactosamine co-treated with lipopolysaccharide, E coli O55-B5] results in increased expression of GPT protein] (PMID 28887131)
- stattic inhibits the reaction [deoxynivalenol results in increased expression of IL1B mRNA] (PMID 22454431)
- stattic inhibits the reaction [T-2 Toxin results in increased expression of IL1B mRNA] (PMID 22454431)
- stattic inhibits the reaction [27-hydroxycholesterol results in increased expression of IL6 mRNA] (PMID 28739487)
- stattic inhibits the reaction [27-hydroxycholesterol results in increased secretion of IL6 protein] (PMID 28739487)
- stattic inhibits the reaction [deoxynivalenol results in increased expression of IL6 mRNA] (PMID 22454431)
- stattic inhibits the reaction [T-2 Toxin results in increased expression of IL6 mRNA] (PMID 22454431)
- stattic inhibits the reaction [deoxynivalenol results in increased expression of JAK2 mRNA] (PMID 22454431)
- stattic inhibits the reaction [T-2 Toxin results in increased expression of JAK2 mRNA] (PMID 22454431)
- stattic inhibits the reaction [Trinitrobenzenesulfonic Acid results in increased activity of MPO protein] (PMID 25740948)
- stattic inhibits the reaction [deoxynivalenol results in increased expression of STAT1 mRNA] (PMID 22454431)
- stattic inhibits the reaction [deoxynivalenol results in increased phosphorylation of STAT1 protein] (PMID 22454431)
- stattic inhibits the reaction [T-2 Toxin results in increased expression of STAT1 mRNA] (PMID 22454431)
- stattic inhibits the reaction [T-2 Toxin results in increased phosphorylation of STAT1 protein] (PMID 22454431)
- stattic inhibits the reaction [27-hydroxycholesterol results in increased phosphorylation of STAT3 protein] (PMID 28739487)
- stattic inhibits the reaction [Carbon Tetrachloride results in increased phosphorylation of STAT3 protein] (PMID 38936533)
- stattic inhibits the reaction [deoxynivalenol results in increased expression of STAT3 mRNA] (PMID 22454431)
- stattic inhibits the reaction [deoxynivalenol results in increased phosphorylation of STAT3 protein] (PMID 22454431)
- stattic inhibits the reaction [T-2 Toxin results in increased expression of STAT3 mRNA] (PMID 22454431)
- stattic inhibits the reaction [T-2 Toxin results in increased phosphorylation of STAT3 protein] (PMID 22454431)
- stattic inhibits the reaction [Trinitrobenzenesulfonic Acid results in increased phosphorylation of STAT3 protein] (PMID 25740948)
- stattic inhibits the reaction [Trinitrobenzenesulfonic Acid results in increased expression of TGFB1 mRNA] (PMID 25740948)
- stattic inhibits the reaction [deoxynivalenol results in increased expression of TNF mRNA] (PMID 22454431)
- stattic inhibits the reaction [T-2 Toxin results in increased expression of TNF mRNA] (PMID 22454431)

Effects on cell and tissue processes:
- stattic inhibits the reaction [[Galactosamine co-treated with lipopolysaccharide, E coli O55-B5] results in increased apoptotic process], in Liver (PMID 28887131)
- stattic results in decreased ATP biosynthetic process, in Bone Marrow, Mast Cells, Cells, Cultured (PMID 24582310)
- stattic inhibits the reaction [27-hydroxycholesterol results in increased cellular senescence], in Microglia, Cell Line, Transformed (PMID 28739487)
- stattic inhibits the reaction [[Carbon Tetrachloride results in increased collagen biosynthetic process] which results in increased abundance of Hydroxyproline], in Liver (PMID 38936533)
- stattic inhibits the reaction [[Galactosamine co-treated with lipopolysaccharide, E coli O55-B5] results in increased leukocyte migration involved in inflammatory response], in Liver (PMID 28887131)
- stattic results in decreased oxidative phosphorylation, in Bone Marrow, Mast Cells, Cells, Cultured (PMID 24582310)
- stattic inhibits the reaction [Vitamin A results in increased positive regulation of retinoic acid receptor signaling pathway], in Embryo, Mammalian, Fibroblasts, Cell Line (PMID 26820057)
- stattic inhibits the reaction [[Galactosamine co-treated with lipopolysaccharide, E coli O55-B5] results in increased reactive oxygen species biosynthetic process], in Liver (PMID 28887131)
